DNM1L: pathway-derived functional interactions
Reactome functional interaction network. Organism: Homo sapiens.

- DNM1L is acted on by [activation] BCAP31.